microRNA: mmu-miR-467a-5p
Species: Mus musculus
Database: DIANA-TarBase

Targets supported by HITS-CLIP (1098):
Pole, Npas2, Yme1l1, Trappc8, Clk4, Relch, Gm49380, Wdr90, Eeig1, Smc5, Rlim, Rufy2, Papolg, Ltap1, Ube2j1, Herc1, Ywhah, Herc2, Mxd1, Paxip1, G3bp1, Ncbp1, Secisbp2l, Il21r, Rprd2,
Mideas, Bcl6, Rnf220, Rab3ip, Usp4, Nfyb, Tmem50b, Rel, Klhl28, Kat7, Ube3c, Arpc1a, Atxn1, Qser1, Arl1, Lrp10, Pds5a, Wdr37, Arid4a, Pex6, Ap5m1, Jak2, Runx2, Eef1akmt4, Alcam,
Rasa2, Eef2, Gdi2, Rps3, Cdkn1b, Cul1, Atp11b, Ppp1r16b, Il2ra, Ttc17, Inpp4b, Mmd, Cytip, Dixdc1, Rsbn1l, Usp32, Calm1, Urb2, Stim2, Eea1, Trpc4ap, Ncln, Npepps, Atp2a2, Mlec,
Trir, Cdk19, Fkrp, Timeless, Kbtbd2, Ark2n, Rmnd5a, Yaf2, Tmem43, Psmc6, Hcfc1, Mtbp, Man1a, Derl1, Kpna6, Cdk6, Zfr, Gramd1b, Wapl, Zfp292, Yipf5, Ddx3x, Rfc3, Mrps30, Atp2b4,
Exoc4, Fam76b, Gls, Zbtb41, Ypel2, Nucks1, Pter, Srp54c, Znrf2, Edem1, Azin1, Irf4, Mylip, Zbtb4, Zyg11b, Eif2ak4, B4galt5, 0610030E20Rik, Kpna1, Dgka, Phc3, Uspl1, Npc1, Svil, Limk1,
Med12, Bag2, Thra, Pten, Klhl22, Fgfr1op2, Scd2, Elmo1, Usp28, Paxbp1, Nsd3, Dynll1, Vps26a, Tut4, Smarca5, Uba1, Ppp3cb, Ap4e1, Grap2, Cd84, Lratd2, Gpr146, Tpm1, Cad, Adam1a,
Sec11a, Stk11, Rsf1, Fbrsl1, Gse1, Mat2a, Hipk3, Bpnt2, Tmem131l, Naa15, Vps13c, Hibch, Atp2c1, Zbtb43, Ei24, Stat5a, Rpn2, Bltp3b, mt-Nd2, Spred1, Gopc, Plekhb2, Anapc4, Slc25a51, Pfkm,
Irf2bp2, Ppp2cb, Sell, Fbxo21, Cipc, Sgpl1, Mcm3, Ube3a, Tm9sf3, Klf9, Chd2, Tfap4, Pygb, Slc5a3, Polr2a, Adar, Lin52, Nabp1, Lage3, Sh3bgrl, Mtmr6, Map2k3, Hp1bp3, Foxp1, Arl5c,
Sp1, Cstf2, Aebp2, Eno1, Elk3, Efr3a, Bclaf3, Stil, Fgf2, Hook1, Rad51c, Pdik1l, Fbxo33, Hdac2, Rlf, Pde4d, Exoc6, Lyar, Sp3, Tnks, Sec63, Brd1, Ankib1, Pcgf5, Zdhhc20,
Clock, Tshz1, Zfp367, Pmpcb, Cdc123, Sun1, Tet3, Mtmr4, Med6, Zdhhc16, Rfx3, Tpp2, Ezr, Mtf1, Bag4, Dsn1, Pxdc1, Glg1, Laptm4a, Rnf14, Btbd7, Atp2b1, Syt11, Pggt1b, Gosr1,
Dus3l, Fem1b, Atl3, Akt2, Rpl4, Taok3, Pip4p2, Sde2, Arhgdib, Mapre2, Map2k1, Abhd2, Tars1, Pank3, Tbl1xr1, Galnt12, Rapgef6, Slain2, Necap1, Ddx17, Podnl1, Serp1, Snx12, Rgs9bp, Bcl9,
Tigd2, Cblb, Rrm1, Tasor, Mapk1ip1l, Tmem64, Usp15, Vma12, Alkbh5, Cep83, Gpatch8, Xiap, Prkd2, Patj, Gabpa, Ptp4a1, Rbms1, Ndel1, Etf1, Tm9sf2, Tet2, Camk2g, Dcp1b, Rnf103, Mad2l1,
Cdc25a, Pdap1, Ube2a, Zfp644, Fez2, Tgoln1, Arhgap1, Hnrnpm, Cd40lg, Kmt2d, Myo6, Dcaf11, Ncoa5, Zfp106, Ankrd11, Lpxn, Itm2b, Sel1l, Rnft1, Sdhd, Zhx3, Hivep2, Dock11, Pink1, Clic1,
Bcor, Slc25a4, Atp13a3, Tnks2, Ikzf2, Rev3l, C1galt1, Nfyc, Ap1g1, Smpd1, Pag1, Csgalnact2, Polr2b, Plod2, Sesn3, Sqle, Med14, Fam98a, Ubn2, Rabgef1, Mrps22, Pou6f1, Pkn2, Ssr3, Tsc22d3,
Tspan5, Tnfaip1, Brip1, Itsn2, Pgrmc2, Ttc21b, Tlk2, Pon2, Rbpj, Chd1, Apaf1, Hycc2, Cd28, Rnf38, Arid5b, Slc25a3, Mis12, Pcgf3, Gng12, Pim3, Socs5, Fndc3a, Filip1l, Cyld, Pnpla2,
Ap2b1, Cops3, Zfp763, Sfpq, Mllt6, Phf20, Pdp2, Chd7, Cdc37l1, Dnaaf9, Sbno1, Iqgap1, Snd1, Smcr8, Ints6, Zfp384, Ppp6c, Akt3, Sowahc, Pdk1, Sppl3, Prdx3, Slc38a1, Aqp11, Nrdc,
Msi2, Epc1, Orc4, Fryl, Trim33, Man2c1, Dennd2c, Mbd1, Rrp1, Rhob, Hnrnpk, Id2, Arhgap30, Arpc3, Ppp1r8, Gcn1, Sting1, Braf, Nsd2, Tgfbr2, Zfp46, Hnrnpul1, Nphp3, Ect2, Hmgn3,
Sec24b, Slc36a4, Egr2, Cpeb2, Add1, Rsbn1, Satb1, Dhx36, Prkar2a, Acvr1b, Nup62, Akr1c18, Map3k5, Bltp1, Zbtb5, Crk, Evi2, Agpat5, Slc4a7, Ccng2, Reck, Celf2, Agpat3, Cnot6, Gigyf1,
Zfp280b, Rtf1, Sf3b3, Ikzf3, Ptbp3, Arid4b, Tmem229b, Rtn2, Knl1, Zfp800, Suco, Cetn3, Arhgef3, Nanos1, Mapk8ip3, Txndc5, Dip2c, Pdcd1lg2, Atp5pd, Tln1, Caprin1, Tmem33, Pttg1ip, Ap1b1, Eprs1,
Agl, Smc4, Sidt2, Trp53inp1, Cds2, Slc39a10, Zfp280c, Lmln, Nfix, Myo18a, Syde2, Exosc3, Pip4p1, Nudt7, Stag2, Sdcbp, Gimap8, Fhl3, S1pr1, Elf4, Slc23a2, Ugcg, Bnip2, Coro1b, Uso1,
Eif5, Crebzf, Eif5b, Washc4, Rpe, Pik3ca, Cep55, Panx1, Qki, Tapbp, Smarcal1, Agfg1, Slc48a1, Blmh, Ube4a, Crls1, Trps1, Tipin, Asb3, Kdm5a, Lancl3, Commd3, Polr3g, Akna, Hdac4,
Atg2b, Ranbp6, Stk24, Son, Vps29, Egln3, Lpgat1, Cnot1, Nprl2, Ipo5, Sacs, St13, Slc16a6, Hs3st1, Prmt9, Otud1, Nbas, Pum1, Rab5c, Pafah1b2, Fam168a, Prdx5, Srpra, Mbp, Nr4a2,
Larp4b, Ago1, Lpin1, Tlk1, Tnrc6a, Cnot7, Aftph, Akap11, Bicd2, Ncoa2, Psmd2, Mpp1, Atrx, Orc2, Pim1, Rrm2, Eif3a, Rcan3, Tspyl3, Brd10, Sptbn1, Irgm2, Llgl1, Ifrd1, Vma21,
Surf4, Tab2, Cdc14a, Helb, Ncapd3, Zbtb37, Nfkb1, 4833439L19Rik, Hif1an, Egr3, Dnajc3, Tnpo3, Rock2, Ankhd1, Ubr5, Tpr, Stt3a, Mllt3, Ppp3cc, Cemip2, Aff4, Sgk1, Cxcr4, Prpf40a, Strn3,
Itprid2, Cdt1, Eif4e2, Cert1, Hk2, Tfg, Ubr3, Wdr6, Ppp4c, C87436, Cdk1, Map3k4, Flna, Spata13, Dpysl2, Eps15, Bcl11b, Matr3, Kdm2a, Ypel4, Hsd17b10, Stat4, Garin3, Cd79a, Shcbp1,
Pnisr, Pan3, U2surp, Dazap2, Kif11, Hif1a, Twf1, Eif3f, Ero1a, Tmem65, Fhip2b, Trrap, Paip1, Bkgd, Myo1g, Rasgef1a, Ahnak, Txlna, Zfp507, Arf4, Fem1c, Cars1, Casp2, Eif4a2, Arfgef1,
Syncrip, Ccdc66, Cnot2, Nfat5, Phip, Lclat1, Zranb1, Micu2, Ubc, Zfp770, Ankrd10, Ubash3b, Spn, Chst2, Ankrd9, Myo19, Elk4, Pdlim5, Igsf23, Mast4, Snap23, Vps54, Sf3b1, Atp7a, Cltc,
Eif4b, Spdl1, Stard4, Prorsd1, Hmgcr, Riok1, Pum2, Ltv1, Arid2, Prkch, Mga, Mdn1, Snx5, Xpo6, Smarcd2, Ppp1r18, Fbxo28, Inpp4a, mt-Nd1, Cog6, Glce, Ube2k, Zmynd11, Cox7a2, Ggnbp2,
Slc38a2, Ssrp1, Pja2, Ddx3y, Plek, Cisd2, Kdelr1, Mtmr3, Dmtf1, Srp72, Clspn, Diaph2, Abraxas2, Ncoa3, Chd4, Birc3, Ubr4, Ipo11, Vrk3, Igf2r, Ndufs1, Tfdp1, Snrnp200, E2f2, Sec61a1,
Sdha, Dnm1l, Unk, Btg1, Csnk1g1, Wac, Synj1, Srek1, Rbl2, Gzf1, Fancl, Cep57, Psmb1, Tent4b, Anks1, Lonp2, Slc20a2, Tubb4b, Etnk1, Cd247, Nup107, Ncapg, Ppp4r3b, Huwe1, Crebrf,
P4hb, Rc3h2, Rab33b, Atrn, Lats1, Prkdc, Glyr1, Ranbp2, Lnx2, Qrich1, Nelfa, Foxj3, Pura, Rbbp4, Cog3, Nufip2, Tbca, Ppme1, Gpi1, Nucb1, Sirt1, Nup98, Tpm4, Tmem70, Dnmt3a,
Dock8, Epas1, Ahcyl1, Dars1, Ap4b1, Mboat1, Gen1, Mbip, Bach1, Cdk17, Calu, Lemd3, Ccne2, Ncaph, Lin54, Eya3, Trib1, Slc25a11, Cyp51, Bach2, Cbx5, Nap1l4, Ywhab, Grsf1, Ccpg1,
Brwd3, Gas2l3, Ino80d, Cpeb4, Cd5, Wdsub1, Fam107b, Pik3r1, Mier1, Trip11, Baz1b, Ist1, Nt5dc1, Trak2, Usp9x, Tanc1, Stxbp5, Cep350, Amz2, Uhrf2, Tmem87b, Ranbp1, Rtn4, Jakmip1, Klhl15,
Dennd6a, Dnajc13, Spen, Abcd3, Klhl20, Ctdspl2, Atp6v0b, Ankrd33b, Rell1, Usp34, Tox, Msl2, mt-Cytb, Eed, Spata2, Casd1, Mrpl58, Cdc27, Uxs1, Nfkbia, Dipk2a, Xpo1, Kdm4b, Nsd1, Srpk2,
Acer2, Serinc3, Creb1, Zfp62, Patl1, Serbp1, Arl4c, Zfp143, Golt1b, Dcun1d3, Lnpk, Ppp1r7, Ptpn2, Rnf169, Dhx40, Rap2a, Exosc5, Ifit1bl1, Foxo3, Zfp148, Kmt2a, Sec24a, Guf1, P2ry1, Naif1,
Setd5, Ak2, Cbx6, Fam8a1, Acadl, Asap1, Zbtb9, Stat1, Max, Dtl, Copa, Mia3, Zc3h14, Primpol, Septin11, Rnf145, Cux1, Kpnb1, Hacl1, Jmy, Chd9, Itgav, Mast2, Cnot6l, Stat3,
Cdc7, Rras, Fbxo45, Tent5a, Minpp1, Ccar1, Slc17a6, Mnt, Cdk2, Rbbp5, Vps4b, Smarca2, Ptgfrn, Rora, Rpp40, Setd1b, Lrrc40, Klhdc2, Usp3, Eif4a3, Elf1, Rictor, Naa50, R3hdm1, Impa2,
Cul2, Irgm1, Nlk, Hace1, Parp10, Hnrnpf, Ube2d1, Kdm7a, Zbtb7a, Ezh2, Ankrd52, H3f3b, Fbxw2, Zfp871, Plagl2, Hmgcs1, Rpsa, Adam17, Lamc1, Zbtb38, Atad2b, Ints2, Ociad1, Inafm2, Hadhb,
Ide, Kif5b, Nktr, Ash1l, Bax, Epn1, Ppm1h, Zfp526, Prrc2c, Rab21, Arhgef12, Cdk8, Tmem35b, Rps6ka3, Cep170, Zcchc24, Actr10, Ar, Kpna3, Rreb1, Senp7, Kremen1, Ogt, Fbxw11, Tnpo1,
Iars1, Prpf38a, Zcchc14, Fbxw8, Ugdh, Slc30a5, Adm, Ddhd1, Mau2, Bdp1, Clptm1, Emg1, Rbl1, Fam133b, Ago2, Gid4, Mkrn1, Atm, Mob1b, Vegfa, Mynn, Dyrk2, Gab3, Notch1, Copb1,
Amigo2, Rp2, Map3k1, Dhx35, F3, Ggta1, Maml2, Notch2, Cd81, Dkc1, Trim41, Oga, Vps11, Rsl1d1, Gdf11, Znrf3, P2ry10b, Xrn1, Gnaq, Kmt2e, Lax1, Msh6, Edem3, Gimap4, Plk4,
Virma, Dock2, Slc9a6, Taf4, Ubqln1, Kdm8, Ppp4r3a, Lnpep, Taok1, Klhl24, Ctsc, Fnbp1, Ppp2r5e, Actr2, Edrf1, Gyg1, Otud4, Rap2c, Qars1, Acbd3, Hells, Adnp, Ncapd2, Hectd1, 9530068E07Rik,
Kat6a, Ppil4, Zfp445, Ddx23, Uri1, Rbm39, BC005537, Gspt1, Ankrd44, Ltn1, Emc2, Camsap2, Brwd1, Camk2n1, Sesn1, Stip1, Wdr82, Stk4, Tnrc6b, Rad21, Traf3, Cdc73, Atxn2l, Ttc7b, Phf12,
Tfrc, Gtf3c2, Wdr45b, Adamts6, Arl6ip6, Erbin, Ccnt2, Dock10, Gabarap, Epc2, Nfia, Irf1, Laptm5, Zbtb33, Il12rb2, Uggt1, Phlpp2, Wdr26, Nbeal1, Plscr3, Enc1, Mbnl1, Fyco1
